L-lysine biosynthesis IV (MetaCyc pathway; reactions matched in BKMS-react)

1. N6-(L-1,3-dicarboxypropyl)-L-lysine + NAD+ + H2O = L-lysine + 2-oxoglutarate + NADH + H+
   enzyme: saccharopine dehydrogenase (NAD+, L-lysine-forming) (EC 1.5.1.7) [Saccharomyces cerevisiae S288C LYS1]; saccharopine dehydrogenase (NADP+, L-lysine-forming) (EC 1.5.1.8) [Homo sapiens AASS; Mus musculus Aass; Arabidopsis thaliana LKR/SDH]
   note: natural substrates
   ids: KEGG R00715; MetaCyc 1.5.1.7-RXN; SABIO-RK 1087; BRENDA BR37179
2. N6-(L-1,3-dicarboxypropyl)-L-lysine + NADP+ + H2O = L-glutamate + (S)-2-amino-6-oxohexanoate + NADPH + H+
   enzyme: saccharopine dehydrogenase (NADP+, L-glutamate-forming) (EC 1.5.1.10) [Saccharomyces cerevisiae S288C LYS9]
   note: natural substrates
   ids: KEGG R02315; MetaCyc RXN3O-127; BRENDA BR40355,BS287686
3. (1R,2S)-1-hydroxybutane-1,2,4-tricarboxylate = (Z)-but-1-ene-1,2,4-tricarboxylate + H2O
   enzyme: methanogen homoaconitase (EC 4.2.1.114); homoaconitate hydratase (EC 4.2.1.36) [Saccharomyces cerevisiae S288C LYS4]
   note: second step of two-step reaction (see R09720, R03444+R04371); Requires a |FRAME: CPD-7| for activity. In contrast to EC 4.2.1.36, |FRAME: ENZRXN-7008|, this enzyme can catalyze both the dehydration of |FRAME: HOMO-CIT| to form |FRAME: HOMO-CIS-ACONITATE| and the subsequent hydration reaction that forms |FRAME: HOMO-I-CIT|. In addition to |FRAME: HOMO-CIS-ACONITATE|, the enzyme can also catalyze the hydration of the physiological substrates |FRAME: CPD-152| and |FRAME: CPD-301| as well as the non-physiological substrate |FRAME: CPD-10749|. |FRAME: CIS-ACONITATE|, |FRAME: THREO-DS-ISO-CITRATE| and |FRAME: CPD-10745| cannot act as substrates, and |FRAME: CPD-150| and |FRAME: CPD-149| act as inhibitors of the enzyme |CITS: [18765671]|.; natural substrates
   ids: KEGG R04371; MetaCyc HOMOACONITATE-HYDRATASE-RXN; SABIO-RK 4067; BRENDA BR416
4. (1R,2S)-1-hydroxybutane-1,2,4-tricarboxylate + NAD+ = 2-oxoadipate + CO2 + NADH + H+
   enzyme: isocitrate-homoisocitrate dehydrogenase (EC 1.1.1.286); isocitrate dehydrogenase (NADP+) (EC 1.1.1.42) [Homo sapiens IDH1, IDH2; Mus musculus Idh1, Idh2; Saccharomyces cerevisiae S288C IDP2, IDP3, IDP1; Escherichia coli K-12 icd; Arabidopsis thaliana CICDH, At5g14590, ICDH; Bacillus subtilis subsp. subtilis str. 168 icd]; homoisocitrate dehydrogenase (EC 1.1.1.87) [Saccharomyces cerevisiae S288C LYS12]
   note: two-step reaction (see R04862+R01936), reversible; natural substrates
   ids: KEGG R01934; MetaCyc RXN-7970; SABIO-RK 1988; BRENDA BR48021
5. acetyl-CoA + H2O + 2-oxoglutarate = (2R)-2-hydroxybutane-1,2,4-tricarboxylate + CoA
   enzyme: homocitrate synthase (EC 2.3.3.14) [Saccharomyces cerevisiae S288C LYS20, LYS21]
   note: natural substrates
   ids: KEGG R00271; MetaCyc HOMOCITRATE-SYNTHASE-RXN; SABIO-RK 532; BRENDA BR44122,BS321812
6. L-2-aminoadipate + 2-oxoglutarate = 2-oxoadipate + L-glutamate
   enzyme: aspartate transaminase (EC 2.6.1.1) [Homo sapiens GOT1L1, GOT1, GOT2; Mus musculus Got1l1, Got1, Got2; Saccharomyces cerevisiae S288C AAT2, AAT1; Escherichia coli K-12 aspC; Arabidopsis thaliana ASP1, ASP2, ASP3, ASP4, ASP5, PAT; Bacillus subtilis subsp. subtilis str. 168 aspB, yhdR]; 2-aminoadipate transaminase (EC 2.6.1.39) [Homo sapiens AADAT; Mus musculus Aadat; Saccharomyces cerevisiae S288C ARO8]; aromatic-amino-acid transaminase (EC 2.6.1.57) [Saccharomyces cerevisiae S288C ARO8, ARO9; Escherichia coli K-12 tyrB]; kynurenine-oxoglutarate transaminase (EC 2.6.1.7) [Homo sapiens AADAT, GOT2, KYAT1, KYAT3; Mus musculus Aadat, Got2, Kyat1, Kyat3; Saccharomyces cerevisiae S288C ARO9, BNA3]
   note: natural substrates
   ids: KEGG R01939; MetaCyc 2-AMINOADIPATE-AMINOTRANSFERASE-RXN; SABIO-RK 1992; BRENDA BR47689,BS356308
7. ATP + L-2-aminoadipate + holo-[LYS2 L-2-aminoadipyl-carrier-protein] = AMP + diphosphate + L-2-aminoadipyl-[LYS2 L-2-aminoadipyl-carrier-protein]
   enzyme: no enzyme assigned
   note: natural substrates, protein
   ids: MetaCyc RXN-16757
8. (R)-2-hydroxybutane-1,2,4-tricarboxylate = (Z)-but-1-ene-1,2,4-tricarboxylate + H2O
   enzyme:  (EC 4.2.1); methanogen homoaconitase (EC 4.2.1.114); homoaconitate hydratase (EC 4.2.1.36) [Saccharomyces cerevisiae S288C LYS4]; no enzyme assigned
   note: first step of two-step reaction (see R09720, R03444+R04371); natural substrates
   ids: KEGG R03444; MetaCyc RXN3O-1983; SABIO-RK 3238; BRENDA BR49014,BS1972
9. (S)-2-amino-6-oxohexanoate + holo-[LYS2 L-2-aminoadipyl-carrier-protein] + NADP+ = L-2-aminoadipyl-[LYS2 L-2-aminoadipyl-carrier-protein] + NADPH + H+
   enzyme: no enzyme assigned
   note: natural substrates, protein
   ids: MetaCyc RXN-16758
Gene names in square brackets are Swiss-Prot proteins with that EC number.